iUMN146_1321: Citric Acid Cycle
Organism: Escherichia coli UM146
14 reactions and 21 genes.

- 2-Demethylmenaquinol 8 + Fumarate -> 2-Demethylmenaquinone 8 + Succinate in the cytosol. Fumarate reductase (EC 1.3.99.1), encoded by UM146_21005 and UM146_21010 and UM146_21015 and UM146_21020.
- ATP + CoA + Succinate <-> ADP + Phosphate + Succinyl-CoA in the cytosol. Succinyl-CoA synthetase (ADP-forming) (EC 6.2.1.5), encoded by sucC [UM146_13985] and UM146_13980.
- Fumarate + H2O <-> L-Malate in the cytosol. Fumarase (EC 4.2.1.2), encoded by UM146_09095 or fumC [UM146_09100].
- L-Malate + NAD+ <-> H+ + NADH + Oxaloacetate in the cytosol. Malate dehydrogenase (EC 1.1.1.37, 1.1.1.299), encoded by UM146_00230.
- Acetyl-CoA + H2O + Oxaloacetate -> Citrate + CoA + H+ in the cytosol. Citrate synthase (EC 2.3.3.16, 2.3.3.1, 2.3.3.3), encoded by gltA [UM146_14020].
- Citrate <-> Cis-Aconitate + H2O in the cytosol. Aconitase (half-reaction A, Citrate hydro-lyase) (EC 4.2.1.3), encoded by UM146_23395 or UM146_10390.
- Cis-Aconitate + H2O <-> Isocitrate in the cytosol. Aconitase (half-reaction B, Isocitrate hydro-lyase) (EC 4.2.1.3), encoded by UM146_23395 or UM146_10390.
- Isocitrate + NADP+ <-> 2-Oxoglutarate + CO2 + NADPH in the cytosol. Isocitrate dehydrogenase (NADP) (EC 1.1.1.42), encoded by UM146_11635.
- 2-Oxoglutarate + CoA + NAD+ -> CO2 + NADH + Succinyl-CoA in the cytosol. 2-Oxogluterate dehydrogenase (EC 1.2.1.52, 2.3.1.61, 1.8.1.4, 1.2.4.2), encoded by UM146_23385 and sucA [UM146_13995] and UM146_13990.
- Citrate -> Acetate + Oxaloacetate in the cytosol. Citrate lyase (EC 4.1.3.6), encoded by (UM146_14435 and UM146_14430 and UM146_14425) and citX [UM146_14440].
- L-Malate + O2 <-> Hydrogen peroxide + Oxaloacetate in the cytosol. Malate oxidase (EC 1.1.5.4), no gene assigned.
- L-Malate + Ubiquinone-8 -> Oxaloacetate + Ubiquinol-8 in the cytosol. Malate dehydrogenase (ubiquinone 8 as acceptor), encoded by UM146_05750.
- L-Malate + Menaquinone 8 -> Menaquinol 8 + Oxaloacetate in the cytosol. Malate dehydrogenase (menaquinone 8 as acceptor), encoded by UM146_05750.
- Fumarate + Menaquinol 8 -> Menaquinone 8 + Succinate in the cytosol. Fumarate reductase, encoded by UM146_21005 and UM146_21010 and UM146_21015 and UM146_21020.